Equation: [glutaredoxin]-dithiol + arsenate + glutathione + H(+) = glutathionyl-S-S-[glutaredoxin] + arsenite + H2O
Left side:
- [glutaredoxin]-dithiol: GENERIC:10729; reactive part L-cysteine residue (CHEBI:29950, position n); reactive part L-cysteine residue (CHEBI:29950, position n+3)
- arsenate [arsenate(2−)]: CHEBI:48597; formula AsHO4, charge -2; SMILES O=[As]([O-])([O-])O
- glutathione [glutathionate(1−)]: CHEBI:57925; formula C10H16N3O6S, charge -1; SMILES [NH3+][C@@H](CCC(=O)N[C@@H](CS)C(=O)NCC(=O)[O-])C(=O)[O-]
- H(+) [hydron]: CHEBI:15378; formula H, charge 1; SMILES [H+]
Right side:
- glutathionyl-S-S-[glutaredoxin]: GENERIC:17668; reactive part L-cysteine residue (CHEBI:29950, position n+3); reactive part S-(S-glutathionyl)-L-cysteine residue (CHEBI:146199, position n)
- arsenite [arsenite(1−)]: CHEBI:29242; formula AsH2O3, charge -1; SMILES [O-][As](O)O
- H2O [water]: CHEBI:15377; formula H2O, charge 0; SMILES O
Reaction SMILES (left to right): *N[C@@H](CS)C(*)=O.*N[C@@H](CS)C(*)=O.O=[As]([O-])([O-])O.[NH3+][C@@H](CCC(=O)N[C@@H](CS)C(=O)NCC(=O)[O-])C(=O)[O-].[H+]>>*N[C@@H](CS)C(*)=O.*N[C@@H](CSSC[C@H](NC(=O)CC[C@H]([NH3+])C(=O)[O-])C(=O)NCC(=O)[O-])C(*)=O.[O-][As](O)O.[H]O[H]
Status: approved, chemically balanced.

Enzymes curated in Swiss-Prot (19 proteins, 13 organisms):
- Arabidopsis thaliana (Mouse-ear cress): CDC25 (Q8GY31; experimental; PMID:16766666); HAC1 (Q8RUD6; experimental; PMID:25464340)
- Escherichia coli: arsC (P08692; physiological direction left-to-right; experimental; PMID:14592722, PMID:7577935, PMID:8003492); arsC (P52147; by similarity)
- Oryza sativa subsp. japonica (Rice): ACR2.2 (Q10SX6; experimental; PMID:17388894); ACR2.1 (Q336V5; experimental; PMID:17388894)
- Rhizobium meliloti (strain 1021) (Ensifer meliloti) (Sinorhizobium meliloti): arsC (Q92R44; experimental; PMID:16199569)
- Synechocystis sp. (strain ATCC 27184 / PCC 6803 / Kazusa): arsC (P74313); arsI2 (Q6YRW7; experimental; PMID:19304854); arsI1 (Q6ZEM6; experimental; PMID:19304854)
- Acidiphilium multivorum (strain DSM 11245 / JCM 8867 / NBRC 100883 / AIU 301): arsC (O50595; by similarity)
- Escherichia coli (strain K12): arsC (P0AB96; by similarity); yfjU (P0CF87)
- Haemophilus influenzae (strain ATCC 51907 / DSM 11121 / KW20 / Rd): arsC (P44589; by similarity)
- Neisseria gonorrhoeae: arsC (P95354; by similarity)
- Neisseria meningitidis serogroup A / serotype 4A (strain DSM 15465 / Z2491): arsC (P63621; by similarity)
- Neisseria meningitidis serogroup B (strain ATCC BAA-335 / MC58): arsC (P63622; by similarity)
- Shigella flexneri: arsC (P0AB97; by similarity)
- Yersinia enterocolitica: arsC (P74984; by similarity)

Literature: PMID:8003492, PMID:10649963, PMID:8969183

Enzyme classification: EC 1.20.4.1, arsenate reductase (glutathione/glutaredoxin)
Gene Ontology function: GO:0008794 arsenate reductase (glutaredoxin) activity
Cross-references: EcoCyc RXN-982; MetaCyc RXN-982; KEGG R05747
Rhea entry RHEA:22016.
